secretion system chaperone SseA
KEGG ortholog K15367
Symbol: sseA

Functional classification
  KEGG Orthology (KO) > Not Included in Pathway or Brite > Unclassified: genetic information processing > Protein processing

References
  Ruiz-Albert J et al. SseA is a chaperone for the SseB and SseD translocon components of the Salmonella pathogenicity-island-2-encoded type III secretion system. Microbiology 149:1103-11 (2003) PMID:12724372
  Zurawski DV and Stein MA. The SPI2-encoded SseA chaperone has discrete domains required for SseB stabilization and export, and binds within the C-terminus of SseB and SseD. Microbiology 150:2055-68 (2004) PMID:15256549
